Virtual Cell model, repository smgroves/cli_VCell: 09_16_25 CPC_metacentric_tensed_model_v2

cloned from '09_16_25 CPC_metacentric_tensed_model' owned by user aca9pw
cloned from '06_21_25 CPC_metacentric_relaxed_model' owned by user 234.rosee
cloned from '02_24_25 CPC_metacentric_relaxed_model' owned by user aca9pw
cloned from '10_16_23_CPC_relaxed_RefModel_128x64' owned by user smgroves
cloned from '08_21_23_CPC_relaxed_RefModel_Mps1_phos_Plk1a transactiv' owned by user aca9pw
cloned from 'sam_07_31_23_CPC_model_relaxed_IX_hdiffusion_LineGeometry_.01um' owned by user sampresman
cloned from '07_31_23_CPC_model_relaxed_IX_hdiffusion_LineGeometry_.02um_dslow' owned by user aca9pw
cloned from 'sam_07_17_23_CPC_model_relaxed_IX_hdiffusion_LineGeometry_.02um' owned by user sampresman
cloned from '06_14_23_CPC_model_relaxed_IX_kpps' owned by user aca9pw

Compartments: chr; void

Species
- Haspini [chr]: initial (Haspini_ic * (((x_mid - (HasW / 2.0)) < x) && (x < (x_mid + (HasW / 2.0)))))
- Haspina [chr]: initial 0
- Plk1a [chr]: initial (Plk1_ic * Plk1a_frac)
- H3 [chr]: initial ((Histone_ic * ((y < kin_y1) || (y > kin_y2))) + ((Histone_ic * Histone_densadj) * ((y >= kin_y1) && (y <= kin_y2))))
- pH3 [chr]: initial 0
- pKnl1 [chr]: initial 0
- pKnl1_Bub1a [chr]: initial 0
- Bub1a [chr]: initial Bub1_ic
- H2A [chr]: initial ((Histone_ic * Havail_arms * ((y < kin_y1) || (y > kin_y2))) + ((Histone_ic * Histone_densadj * Havail_cent) * ((y >= kin_y1) && (y <= kin_y2))))
- pH2A [chr]: initial 0
- Bub1a_his [chr]: initial 0
- Sgo1 [chr]: initial Sgo1_ic
- pH2A_Sgo1 [chr]: initial 0
- CPCi [chr]: initial CPCi_ic
- pH3_CPCi [chr]: initial 0
- pH2A_Sgo1_CPCi [chr]: initial 0
- CPCa [chr]: initial 0
- pH3_CPCa [chr]: initial 0
- pH2A_Sgo1_CPCa [chr]: initial 0
- Plk1i [chr]: initial (Plk1_ic * Plk1i_frac)
- Mps1i [chr]: initial (Mps1_ic * Mps1i_frac)
- pMps1i [chr]: initial 0
- Mps1a [chr]: initial (Mps1_ic * Mps1a_frac)
- pMps1a [chr]: initial 0
- Ndc80 [chr]: initial (Ndc80_availability * Ndc80_ic * (((x >= R_kin_x1) && (x <= R_kin_x2) && (y >= kin_y1) && (y <= kin_y2)) || ((x >= L_kin_x1) && (x <= L_kin_x2) && (y >= kin_y1) && (y <= kin_y2))))
- pNdc80 [chr]: initial 0
- Ndc80_Mps1i [chr]: initial 0
- Ndc80_pMps1i [chr]: initial 0
- pNdc80_Mps1i [chr]: initial 0
- pNdc80_pMps1i [chr]: initial 0
- Ndc80_Mps1a [chr]: initial 0
- Ndc80_pMps1a [chr]: initial 0
- pNdc80_Mps1a [chr]: initial 0
- pNdc80_pMps1a [chr]: initial 0
- Knl1 [chr]: initial (Knl1_ic * (((x >= R_kin_x1) && (x <= R_kin_x2) && (y >= kin_y1) && (y <= kin_y2)) || ((x >= L_kin_x1) && (x <= L_kin_x2) && (y >= kin_y1) && (y <= kin_y2))))
- Sgo1_CPCi [chr]: initial 0
- Sgo1_CPCa [chr]: initial 0
- H3_CPCi [chr]: initial 0
- H3_CPCa [chr]: initial 0
- I [chr]: initial ((Histone_ic * I_arms * ((y < kin_y1) || (y > kin_y2))) + ((Histone_ic * I_cent) * ((y >= kin_y1) && (y <= kin_y2))))

Reactions
1. Haspin_activation_Plk1a: Haspini [chr] => Haspina [chr]
   modifier: Plk1a [chr]
   rate = ((Vmax * Haspini) / (Km + Haspini))
   with Km = KmPlk1 uM, Vmax = (kcatPlk1 * Plk1a) uM.s-1
   in chr
2. Haspin_deactivation: Haspina [chr] => Haspini [chr]
   rate = ((Kf * Haspina) - (Kr * Haspini))
   with Kf = kpp s-1, Kr = 0 s-1
   in chr
3. H3_phos_Haspina: H3 [chr] <=> pH3 [chr]
   modifier: Haspina [chr]
   rate = ((Vmax * H3) / (Km + H3))
   with Km = 4.728 uM, Vmax = (kcat * Haspina) uM.s-1, kcat = 0.467 s-1
   in chr
4. pH3_dephos: pH3 [chr] => H3 [chr]
   rate = ((Kf * pH3) - (Kr * H3))
   with Kf = kpp s-1, Kr = 0 s-1
   in chr
5. pKnl1_Bub1a_binding: pKnl1 [chr] + Bub1a [chr] => pKnl1_Bub1a [chr]
   rate = (((Kf * pKnl1) * Bub1a) - (Kr * pKnl1_Bub1a))
   with Kf = kbind s-1.uM-1, Kr = 0 s-1
   in chr
6. H2A_phos_Bub1a_Bub1a:his_pKnl1:Bub1a: H2A [chr] <=> pH2A [chr]
   modifiers: I [chr], Bub1a [chr], Bub1a_his [chr], pKnl1_Bub1a [chr]
   rate = ((Vmax * H2A) / (Km + H2A))
   with Km = (Km_app * (1.0 + (I / ki))) uM, Vmax = (kcat * (Bub1a + Bub1a_his + pKnl1_Bub1a)) uM.s-1, kcat = kcatH2A s-1
   in chr
7. pH2A_dephos: pH2A [chr] => H2A [chr]
   rate = ((Kf * pH2A) - (Kr * H2A))
   with Kf = kpp s-1, Kr = 0 s-1
   in chr
8. pKnl1:Bub1a_unbinding: pKnl1_Bub1a [chr] => pKnl1 [chr] + Bub1a_his [chr]
   rate = ((Kf * pKnl1_Bub1a) - ((Kr * pKnl1) * Bub1a_his))
   with Kf = (kbind * Kd) s-1, Kr = 0 s-1.uM-1, Kd = 34.8 uM
   in chr
9. Bub1a:his_release: Bub1a_his [chr] => Bub1a [chr]
   rate = ((Kf * Bub1a_his) - (Kr * Bub1a))
   with Kf = (kbind * Kd) s-1, Kr = 0 s-1, Kd = 1 uM
   in chr
10. pH2A_Sgo1_binding: pH2A [chr] + Sgo1 [chr] <=> pH2A_Sgo1 [chr]
   rate = (((Kf * pH2A) * Sgo1) - (Kr * pH2A_Sgo1))
   with Kf = kbind s-1.uM-1, Kr = (Kf * KdpH2ASgo1) s-1
   in chr
11. pH3_CPCi_binding: pH3 [chr] + CPCi [chr] <=> pH3_CPCi [chr]
   rate = (((Kf * pH3) * CPCi) - (Kr * pH3_CPCi))
   with Kf = kbind s-1.uM-1, Kr = (Kf * KdpH3) s-1
   in chr
12. pH2A:Sgo1_CPCi_binding_original: pH2A_Sgo1 [chr] + CPCi [chr] <=> pH2A_Sgo1_CPCi [chr]
   rate = (((Kf * pH2A_Sgo1) * CPCi) - (Kr * pH2A_Sgo1_CPCi))
   with Kf = kbind s-1.uM-1, Kr = (Kf * KdSgo1) s-1
   in chr
13. CPC_cis_activation: CPCi [chr] <=> CPCa [chr]
   rate = ((Kf * CPCi) - (Kr * CPCa))
   with Kf = kcisCPC s-1, Kr = kpp s-1
   in chr
14. pH3:CPC_cis_activation: pH3_CPCi [chr] <=> pH3_CPCa [chr]
   rate = ((Kf * pH3_CPCi) - (Kr * pH3_CPCa))
   with Kf = kcisCPC s-1, Kr = kpp s-1
   in chr
15. pH2A:Sgo1:CPC_cis_activation: pH2A_Sgo1_CPCi [chr] <=> pH2A_Sgo1_CPCa [chr]
   rate = ((Kf * pH2A_Sgo1_CPCi) - (Kr * pH2A_Sgo1_CPCa))
   with Kf = kcisCPC s-1, Kr = kpp s-1
   in chr
16. CPC_trans_activation_panCPCa: CPCi [chr] <=> CPCa [chr]
   modifiers: H3_CPCa [chr], pH3_CPCa [chr], pH2A_Sgo1_CPCa [chr], Sgo1_CPCa [chr]
   rate = ((Vmax * CPCi) / (Km + CPCi))
   with Km = KmCPC uM, Vmax = (kcatCPC * (CPCa + H3_CPCa + pH3_CPCa + pH2A_Sgo1_CPCa + Sgo1_CPCa)) uM.s-1
   in chr
17. pH3:CPC_trans_activation_panCPCa: pH3_CPCi [chr] <=> pH3_CPCa [chr]
   modifiers: CPCa [chr], H3_CPCa [chr], pH2A_Sgo1_CPCa [chr], Sgo1_CPCa [chr]
   rate = ((Vmax * pH3_CPCi) / (Km + pH3_CPCi))
   with Km = KmCPC uM, Vmax = (kcatCPC * (CPCa + H3_CPCa + pH3_CPCa + pH2A_Sgo1_CPCa + Sgo1_CPCa)) uM.s-1
   in chr
18. pH2A:Sgo1:CPC_trans_activation_panCPCa: pH2A_Sgo1_CPCi [chr] <=> pH2A_Sgo1_CPCa [chr]
   modifiers: CPCa [chr], H3_CPCa [chr], pH3_CPCa [chr], Sgo1_CPCa [chr]
   rate = ((Vmax * pH2A_Sgo1_CPCi) / (Km + pH2A_Sgo1_CPCi))
   with Km = KmCPC uM, Vmax = (kcatCPC * (CPCa + H3_CPCa + pH3_CPCa + pH2A_Sgo1_CPCa + Sgo1_CPCa)) uM.s-1
   in chr
19. pH3_CPCa_binding: pH3 [chr] + CPCa [chr] <=> pH3_CPCa [chr]
   rate = (((Kf * pH3) * CPCa) - (Kr * pH3_CPCa))
   with Kf = kbind s-1.uM-1, Kr = (Kf * KdpH3) s-1
   in chr
20. pH2A:Sgo1_CPCa_binding_original: pH2A_Sgo1 [chr] + CPCa [chr] <=> pH2A_Sgo1_CPCa [chr]
   rate = (((Kf * pH2A_Sgo1) * CPCa) - (Kr * pH2A_Sgo1_CPCa))
   with Kf = kbind s-1.uM-1, Kr = (Kf * KdSgo1) s-1
   in chr
21. Plk1_activation_panCPCa: Plk1i [chr] <=> Plk1a [chr]
   modifiers: CPCa [chr], H3_CPCa [chr], pH3_CPCa [chr], pH2A_Sgo1_CPCa [chr], Sgo1_CPCa [chr]
   rate = ((Vmax * Plk1i) / (Km + Plk1i))
   with Km = KmCPC uM, Vmax = (kcatCPC * (CPCa + H3_CPCa + pH3_CPCa + pH2A_Sgo1_CPCa + Sgo1_CPCa)) uM.s-1
   in chr
22. Plk1_deactivation: Plk1a [chr] => Plk1i [chr]
   rate = ((Kf * Plk1a) - (Kr * Plk1i))
   with Kf = kpp s-1, Kr = 0 s-1
   in chr
23. Mps1i_phos_panCPCa: Mps1i [chr] <=> pMps1i [chr]
   modifiers: CPCa [chr], H3_CPCa [chr], pH3_CPCa [chr], pH2A_Sgo1_CPCa [chr], Sgo1_CPCa [chr]
   rate = ((Vmax * Mps1i) / (Km + Mps1i))
   with Km = KmCPC uM, Vmax = (kcatCPC * (CPCa + H3_CPCa + pH3_CPCa + pH2A_Sgo1_CPCa + Sgo1_CPCa)) uM.s-1
   in chr
24. pMps1i_dephos: pMps1i [chr] => Mps1i [chr]
   rate = ((Kf * pMps1i) - (Kr * Mps1i))
   with Kf = kpp s-1, Kr = 0 s-1
   in chr
25. Mps1a_phos_panCPCa: Mps1a [chr] <=> pMps1a [chr]
   modifiers: CPCa [chr], H3_CPCa [chr], pH3_CPCa [chr], pH2A_Sgo1_CPCa [chr], Sgo1_CPCa [chr]
   rate = ((Vmax * Mps1a) / (Km + Mps1a))
   with Km = KmCPC uM, Vmax = (kcatCPC * (CPCa + H3_CPCa + pH3_CPCa + pH2A_Sgo1_CPCa + Sgo1_CPCa)) uM.s-1
   in chr
26. pMps1a_dephos: pMps1a [chr] => Mps1a [chr]
   rate = ((Kf * pMps1a) - (Kr * Mps1a))
   with Kf = kpp s-1, Kr = 0 s-1
   in chr
27. Ndc80_phos_panCPCa: Ndc80 [chr] <=> pNdc80 [chr]
   modifiers: CPCa [chr], H3_CPCa [chr], pH3_CPCa [chr], pH2A_Sgo1_CPCa [chr], Sgo1_CPCa [chr]
   rate = ((Vmax * Ndc80) / (Km + Ndc80))
   with Km = KmCPC uM, Vmax = (kcatCPC * (CPCa + H3_CPCa + pH3_CPCa + pH2A_Sgo1_CPCa + Sgo1_CPCa)) uM.s-1
   in chr
28. pNdc80_dephos: pNdc80 [chr] => Ndc80 [chr]
   rate = ((Kf * pNdc80) - (Kr * Ndc80))
   with Kf = kppKT s-1, Kr = 0 s-1
   in chr
29. Ndc80_Mps1i_binding: Ndc80 [chr] + Mps1i [chr] <=> Ndc80_Mps1i [chr]
   rate = (((Kf * Ndc80) * Mps1i) - (Kr * Ndc80_Mps1i))
   with Kf = kbind s-1.uM-1, Kr = (Kf * KdpNdc80Mps1 * phiNdc80) s-1
   in chr
30. Ndc80_pMps1i_binding: Ndc80 [chr] + pMps1i [chr] <=> Ndc80_pMps1i [chr]
   rate = (((Kf * Ndc80) * pMps1i) - (Kr * Ndc80_pMps1i))
   with Kf = kbind s-1.uM-1, Kr = (Kf * KdpNdc80pMps1 * phiNdc80) s-1
   in chr
31. pNdc80_Mps1i_binding: pNdc80 [chr] + Mps1i [chr] <=> pNdc80_Mps1i [chr]
   rate = (((Kf * pNdc80) * Mps1i) - (Kr * pNdc80_Mps1i))
   with Kf = kbind s-1.uM-1, Kr = (Kf * KdpNdc80Mps1) s-1
   in chr
32. pNdc80_pMps1i_binding: pMps1i [chr] + pNdc80 [chr] <=> pNdc80_pMps1i [chr]
   rate = (((Kf * pMps1i) * pNdc80) - (Kr * pNdc80_pMps1i))
   with Kf = kbind s-1.uM-1, Kr = (Kf * KdpNdc80pMps1) s-1
   in chr
33. Ndc80_Mps1a_binding: Ndc80 [chr] + Mps1a [chr] <=> Ndc80_Mps1a [chr]
   rate = (((Kf * Ndc80) * Mps1a) - (Kr * Ndc80_Mps1a))
   with Kf = kbind s-1.uM-1, Kr = (Kf * KdpNdc80Mps1 * phiNdc80) s-1
   in chr
34. Ndc80_pMps1a_binding: Ndc80 [chr] + pMps1a [chr] <=> Ndc80_pMps1a [chr]
   rate = (((Kf * Ndc80) * pMps1a) - (Kr * Ndc80_pMps1a))
   with Kf = kbind s-1.uM-1, Kr = (Kf * KdpNdc80pMps1 * phiNdc80) s-1
   in chr
35. pNdc80_Mps1a_binding: pNdc80 [chr] + Mps1a [chr] <=> pNdc80_Mps1a [chr]
   rate = (((Kf * pNdc80) * Mps1a) - (Kr * pNdc80_Mps1a))
   with Kf = kbind s-1.uM-1, Kr = (Kf * KdpNdc80Mps1) s-1
   in chr
36. pNdc80_pMps1a_binding: pNdc80 [chr] + pMps1a [chr] <=> pNdc80_pMps1a [chr]
   rate = (((Kf * pNdc80) * pMps1a) - (Kr * pNdc80_pMps1a))
   with Kf = kbind s-1.uM-1, Kr = (Kf * KdpNdc80pMps1) s-1
   in chr
37. Ndc80:Mps1_cis_activation: Ndc80_Mps1i [chr] <=> Ndc80_Mps1a [chr]
   rate = ((Kf * Ndc80_Mps1i) - (Kr * Ndc80_Mps1a))
   with Kf = kcisMps1 s-1, Kr = kppKT s-1
   in chr
38. pNdc80:Mps1_cis_activation: pNdc80_Mps1i [chr] <=> pNdc80_Mps1a [chr]
   rate = ((Kf * pNdc80_Mps1i) - (Kr * pNdc80_Mps1a))
   with Kf = kcisMps1 s-1, Kr = kppKT s-1
   in chr
39. Ndc80:pMps1_cis_activation: pNdc80_pMps1i [chr] <=> pNdc80_pMps1a [chr]
   rate = ((Kf * pNdc80_pMps1i) - (Kr * pNdc80_pMps1a))
   with Kf = kcisMps1 s-1, Kr = kppKT s-1
   in chr
40. pNdc80:pMps1_cis_activation: pNdc80_pMps1i [chr] <=> pNdc80_pMps1a [chr]
   rate = ((Kf * pNdc80_pMps1i) - (Kr * pNdc80_pMps1a))
   with Kf = kcisMps1 s-1, Kr = kppKT s-1
   in chr
41. Ndc80:Mps1_trans_activation: Ndc80_Mps1i [chr] <=> Ndc80_Mps1a [chr]
   modifiers: Mps1a [chr], pMps1a [chr], Ndc80_pMps1a [chr], pNdc80_Mps1a [chr], pNdc80_pMps1a [chr]
   rate = ((Vmax * Ndc80_Mps1i) / (Km + Ndc80_Mps1i))
   with Km = KmMps1 uM, Vmax = (kcatMps1 * (Mps1a + pMps1a + Ndc80_Mps1a + Ndc80_pMps1a + pNdc80_Mps1a + pNdc80_pMps1a)) uM.s-1
   in chr
42. pNdc80:Mps1_trans_activation: pNdc80_Mps1i [chr] <=> pNdc80_Mps1a [chr]
   modifiers: Mps1a [chr], pMps1a [chr], Ndc80_Mps1a [chr], Ndc80_pMps1a [chr], pNdc80_pMps1a [chr]
   rate = ((Vmax * pNdc80_Mps1i) / (Km + pNdc80_Mps1i))
   with Km = KmMps1 uM, Vmax = (kcatMps1 * (Mps1a + pMps1a + Ndc80_Mps1a + Ndc80_pMps1a + pNdc80_Mps1a + pNdc80_pMps1a)) uM.s-1
   in chr
43. Ndc80:pMps1_trans_activation: Ndc80_pMps1i [chr] <=> Ndc80_pMps1a [chr]
   modifiers: Mps1a [chr], pMps1a [chr], Ndc80_Mps1a [chr], pNdc80_Mps1a [chr], pNdc80_pMps1a [chr]
   rate = ((Vmax * Ndc80_pMps1i) / (Km + Ndc80_pMps1i))
   with Km = KmMps1 uM, Vmax = (kcatMps1 * (Mps1a + pMps1a + Ndc80_Mps1a + Ndc80_pMps1a + pNdc80_Mps1a + pNdc80_pMps1a)) uM.s-1
   in chr
44. pNdc80:pMps1_trans_activation: pNdc80_pMps1i [chr] <=> pNdc80_pMps1a [chr]
   modifiers: Mps1a [chr], pMps1a [chr], Ndc80_Mps1a [chr], Ndc80_pMps1a [chr], pNdc80_Mps1a [chr]
   rate = ((Vmax * pNdc80_pMps1i) / (Km + pNdc80_pMps1i))
   with Km = KmMps1 uM, Vmax = (kcatMps1 * (Mps1a + pMps1a + Ndc80_Mps1a + Ndc80_pMps1a + pNdc80_Mps1a + pNdc80_pMps1a)) uM.s-1
   in chr
45. Knl1_phos_panMps1a: Knl1 [chr] <=> pKnl1 [chr]
   modifiers: Mps1a [chr], pMps1a [chr], Ndc80_Mps1a [chr], Ndc80_pMps1a [chr], pNdc80_Mps1a [chr], pNdc80_pMps1a [chr]
   rate = ((Vmax * Knl1) / (Km + Knl1))
   with Km = KmMps1 uM, Vmax = (kcatMps1 * (Mps1a + pMps1a + Ndc80_Mps1a + Ndc80_pMps1a + pNdc80_Mps1a + pNdc80_pMps1a)) uM.s-1
   in chr
46.  Knl1_dephosp: pKnl1 [chr] => Knl1 [chr]
   rate = ((Kf * pKnl1) - (Kr * Knl1))
   with Kf = kppKT s-1, Kr = 0 s-1
   in chr
47. Mps1a_input: (nothing) => Mps1a [chr]
   rate = ((kpp * (Mps1_ic * Mps1a_frac)) * input)
   in chr
48. Plk1a_input: (nothing) => Plk1a [chr]
   rate = ((kpp * (Plk1_ic * Plk1a_frac)) * input)
   in chr
49. Mps1i_cis_activation: Mps1i [chr] <=> Mps1a [chr]
   rate = ((Kf * Mps1i) - (Kr * Mps1a))
   with Kf = kcisMps1 s-1, Kr = kpp s-1
   in chr
50. pMps1_cis_activation: pMps1i [chr] <=> pMps1a [chr]
   rate = ((Kf * pMps1i) - (Kr * pMps1a))
   with Kf = kcisMps1 s-1, Kr = kpp s-1
   in chr
51. Mps1i_output: Mps1i [chr] => (nothing)
   rate = ((kpp * (Mps1_ic * Mps1a_frac)) * output)
   in chr
52. Plk1i_output: Plk1i [chr] => (nothing)
   rate = ((kpp * (Plk1_ic * Plk1a_frac)) * output)
   in chr
53. Mps1i_phos_Plk1a: Mps1i [chr] <=> pMps1i [chr]
   modifier: Plk1a [chr]
   rate = ((Vmax * Mps1i) / (Km + Mps1i))
   with Km = KmPlk1 uM, Vmax = (kcatPlk1 * Plk1a) uM.s-1
   in chr
54. Mps1a_phos_Plk1a: Mps1a [chr] <=> pMps1a [chr]
   modifier: Plk1a [chr]
   rate = ((Vmax * Mps1a) / (Km + Mps1a))
   with Km = KmPlk1 uM, Vmax = (kcatPlk1 * Plk1a) uM.s-1
   in chr
55. Mps1i_trans_activation: Mps1i [chr] <=> Mps1a [chr]
   modifiers: pMps1a [chr], Ndc80_Mps1a [chr], Ndc80_pMps1a [chr], pNdc80_Mps1a [chr], pNdc80_pMps1a [chr]
   rate = ((Vmax * Mps1i) / (Km + Mps1i))
   with Km = KmMps1 uM, Vmax = (kcatMps1 * (Mps1a + pMps1a + Ndc80_Mps1a + Ndc80_pMps1a + pNdc80_Mps1a + pNdc80_pMps1a)) uM.s-1
   in chr
56. pMps1i_trans_activation: pMps1i [chr] <=> pMps1a [chr]
   modifiers: Mps1a [chr], Ndc80_Mps1a [chr], Ndc80_pMps1a [chr], pNdc80_Mps1a [chr], pNdc80_pMps1a [chr]
   rate = ((Vmax * pMps1i) / (Km + pMps1i))
   with Km = KmMps1 uM, Vmax = (kcatMps1 * (Mps1a + pMps1a + Ndc80_Mps1a + Ndc80_pMps1a + pNdc80_Mps1a + pNdc80_pMps1a)) uM.s-1
   in chr
57. Knl1_phos_Plk1a: Knl1 [chr] <=> pKnl1 [chr]
   modifier: Plk1a [chr]
   rate = ((Vmax * Knl1) / (Km + Knl1))
   with Km = KmPlk1 uM, Vmax = (kcatPlk1 * Plk1a) uM.s-1
   in chr
58. Haspin_activation_panCPCa: Haspini [chr] <=> Haspina [chr]
   modifiers: CPCa [chr], H3_CPCa [chr], pH3_CPCa [chr], pH2A_Sgo1_CPCa [chr], Sgo1_CPCa [chr]
   rate = ((Vmax * Haspini) / (Km + Haspini))
   with Km = KmCPC uM, Vmax = (kcatCPC * (CPCa + H3_CPCa + pH3_CPCa + pH2A_Sgo1_CPCa + Sgo1_CPCa)) uM.s-1
   in chr
59. Sgo1_CPCi_binding: Sgo1 [chr] + CPCi [chr] <=> Sgo1_CPCi [chr]
   rate = (((Kf * Sgo1) * CPCi) - (Kr * Sgo1_CPCi))
   with Kf = kbind s-1.uM-1, Kr = (Kf * KdSgo1) s-1
   in chr
60. pH2A_Sgo1:CPCi_binding: Sgo1_CPCi [chr] + pH2A [chr] <=> pH2A_Sgo1_CPCi [chr]
   rate = (((Kf * Sgo1_CPCi) * pH2A) - (Kr * pH2A_Sgo1_CPCi))
   with Kf = kbind s-1.uM-1, Kr = (Kf * KdpH2ASgo1) s-1
   in chr
61. Sgo1_CPCa_binding: Sgo1 [chr] + CPCa [chr] <=> Sgo1_CPCa [chr]
   rate = (((Kf * Sgo1) * CPCa) - (Kr * Sgo1_CPCa))
   with Kf = kbind s-1.uM-1, Kr = (Kf * KdSgo1) s-1
   in chr
62. pH2A_Sgo1:CPCa_binding: pH2A [chr] + Sgo1_CPCa [chr] <=> pH2A_Sgo1_CPCa [chr]
   rate = (((Kf * pH2A) * Sgo1_CPCa) - (Kr * pH2A_Sgo1_CPCa))
   with Kf = kbind s-1.uM-1, Kr = (Kf * KdpH2ASgo1) s-1
   in chr
63. Sgo1:CPC_cis_activation: Sgo1_CPCi [chr] <=> Sgo1_CPCa [chr]
   rate = ((Kf * Sgo1_CPCi) - (Kr * Sgo1_CPCa))
   with Kf = kcisCPC s-1, Kr = kpp s-1
   in chr
64. Sgo1:CPC_trans_activation_panCPCa: Sgo1_CPCi [chr] <=> Sgo1_CPCa [chr]
   modifiers: CPCa [chr], H3_CPCa [chr], pH3_CPCa [chr], pH2A_Sgo1_CPCa [chr]
   rate = ((Vmax * Sgo1_CPCi) / (Km + Sgo1_CPCi))
   with Km = KmCPC uM, Vmax = (kcatCPC * (CPCa + H3_CPCa + pH3_CPCa + pH2A_Sgo1_CPCa + Sgo1_CPCa)) uM.s-1
   in chr
65. H3_CPCi_binding: H3 [chr] + CPCi [chr] <=> H3_CPCi [chr]
   rate = (((Kf * H3) * CPCi) - (Kr * H3_CPCi))
   with Kf = kbind s-1.uM-1, Kr = (Kf * KdH3) s-1
   in chr
66. H3:CPC_cis_activation: H3_CPCi [chr] <=> H3_CPCa [chr]
   rate = ((Kf * H3_CPCi) - (Kr * H3_CPCa))
   with Kf = kcisCPC s-1, Kr = kpp s-1
   in chr
67. H3:CPC_trans_activation_panCPCa: H3_CPCi [chr] <=> H3_CPCa [chr]
   modifiers: CPCa [chr], pH3_CPCa [chr], pH2A_Sgo1_CPCa [chr], Sgo1_CPCa [chr]
   rate = ((Vmax * H3_CPCi) / (Km + H3_CPCi))
   with Km = KmCPC uM, Vmax = (kcatCPC * (CPCa + H3_CPCa + pH3_CPCa + pH2A_Sgo1_CPCa + Sgo1_CPCa)) uM.s-1
   in chr
68. H3_CPCa_binding: H3 [chr] + CPCa [chr] <=> H3_CPCa [chr]
   rate = (((Kf * H3) * CPCa) - (Kr * H3_CPCa))
   with Kf = kbind s-1.uM-1, Kr = (Kf * KdH3) s-1
   in chr

Parameters
kpp = 0.1 s-1; Haspini_ic = 10.405 uM; Dimmob = 0 um2.s-1; Dcyt = 10 um2.s-1; Plk1_ic = 18.4032 uM; vol_ratio = (cell_vol / (chr_number * chrH * chrW * vcell_depth)); Plk1a_frac = 0.1; kcatCPC = 1.04 s-1; KmCPC = 8.39 uM; kin_y1 = ((chrH * 0.5) - (kinH * 0.5)) um; chrH = 3.2 um; chrW = 1.6 um
kinH = 0.3 um; kinW = 0.075 um; Histone_ic = 340 uM; kin_y2 = ((chrH * 0.5) + (kinH * 0.5)) um; L_kin_x2 = (x_mid - (KK_disSim / 2.0)) um; x_mid = (chrW / 2.0) um; KK_disRef = 0.6 um; R_kin_x1 = (x_mid + (KK_disSim / 2.0)) um; L_kin_x1 = (x_mid - (KK_disSim / 2.0) - kinW) um; R_kin_x2 = (x_mid + (KK_disSim / 2.0) + kinW) um; Histone_densadj = (KK_disRef / KK_disSim); Dslow = (Dapp * alpha * ((t + t_step) ^ (alpha - 1.0))) um2.s-1
HasW = 0.2 um; HasH = 3.2 um; KK_disSim = 1.2 um; kbind = 0.2 uM-1.s-1; kppKT = 0.1 s-1; MELT = 12; Knl1_ic = 234.983 uM; Sgo1_ic = 6.714 uM; KdpH3 = 0.1028 uM; CPCi_ic = 4.52 uM; kcisCPC = 7.29e-06 s-1; Plk1i_frac = (1.0 - Plk1a_frac)
Mps1_ic = 2.103 uM; Ndc80_ic = 469.965 uM; KdpNdc80Mps1 = 8.7 uM; phiNdc80 = 10; KdpNdc80pMps1 = 0.2 uM; kcisMps1 = 5e-05 s-1; kcatMps1 = 1.5833 s-1; KmMps1 = 54 uM; Mps1a_frac = 0.1; Mps1i_frac = (1.0 - Mps1a_frac); KdSgo1 = 0.0528 uM; input = 1
output = 1; cell_vol = 5479 um3; chr_number = 46; vcell_depth = 1 um; kcatPlk1 = 12 s-1; KmPlk1 = 79 uM; Bub1_ic = 4.597 uM; KdpH2ASgo1 = 0.1028 uM; Ndc80_availability = 0.1; KdH3 = 0.295 uM; t_step = 10 s; alpha = 0.5
Dapp = 0.001; Km_app = 10.4 uM; ki = (((Km_app * kbind) - kcatH2A) / kbind) uM; kcatH2A = 1.71 s-1; I_arms = 0.5; I_cent = 0; Havail_arms = (1.0 - I_arms); Havail_cent = (1.0 - I_cent)